bradykinin, Leu(8)-des-Arg(9)-
organism not stated, Comparative Toxicogenomics Database, MeSH C051090

Bradykinin, Leu(8)-des-Arg(9)- results in decreased activity of protein:
- BDKRB1 (PMID 10498854)

Interactions in context:
- bradykinin, Leu(8)-des-Arg(9)- binds to and results in decreased activity of BDKRB1 protein (PMID 8864563)
